Relations of Homo sapiens EPIST in Comparative Toxicogenomics Database, through Pathway Commons

EPIST is affected by entinostat [PMID 27188386]; mesotrione [PMID 34516295]; triclosan [PMID 30510588].